Disease: Sjogren syndrome
KEGG disease H01502
Category: Immune system disease

Sjogren Syndrome (SS) is a chronic inflammatory systemic autoimmune disease characterized by lymphocytic infiltration of the exocrine glands leading to sicca symptoms of the eyes and mouth. Several systemic and extraglandular manifestations can develop, including fatigue, arthritis, and involvement of organs such as the skin, lungs, and kidneys. SS may occur as a primary disorder or in association with other systemic autoimmune diseases, traditionally defined as secondary SS, such as rheumatoid arthritis, and systemic lupus erythematosus. Salivary secretions from these patients exhibit elevated levels of antibodies and cytokines. This is accompanied by a reduction in oral phosphate levels and xerostomia due to reduced salivary flow, which can lead to infections, progressive caries, dysphagia and oral pain. Current tests for SS include sialometry, salivary scintigraphy, sialography, serological tests or minor salivary gland biopsies. Recently, salivary biomarkers of SS has been investigated. The etiology of SS is still unclear. Since there is a familial aggregation of primary SS, however, genetic factors have been suspected for a long time. Initially, HLA haplotypes were shown to be associated with primary SS. Recently, polymorphisms in the genes IRF5 and STAT4 have been convincingly identified and replicated in several studies as susceptibility factors.

[Genes]
  HLA-DRB1 (polymorphism) (major histocompatibility complex, class II, DR beta 1)
  IRF5 (polymorphism) (interferon regulatory factor 5)
  STAT4 (polymorphism) (signal transducer and activator of transcription 4)

[Pathways]
  Th1 and Th2 cell differentiation (hsa04658)
  Th17 cell differentiation (hsa04659)
  Antigen processing and presentation (hsa04612)
  JAK-STAT signaling pathway (hsa04630)
  Toll-like receptor signaling pathway (hsa04620)

[Drugs]
  Prednisolone sodium phosphate
  Prednisone
  Pilocarpine hydrochloride
  Cevimeline hydrochloride

[Classification]
  Human diseases in ICD-11 classification > 04 Diseases of the immune system > Nonorgan specific systemic autoimmune disorders > 4A43  Overlap or undifferentiated nonorgan specific systemic autoimmune disease

[Cross-references]
  ICD-11: 4A43.2
  ICD-10: M35.0
  MeSH: D012859
  OMIM: 270150

[References]
  Stiller M et al. Primary and secondary Sjogren's syndrome in children--a comparative study. Clin Oral Investig 4:176-82 (2000) doi:10.1007/s007840000040176.784
  van Nimwegen JF et al. Safety of treatments for primary Sjogren's syndrome. Expert Opin Drug Saf 15:513-24 (2016) doi:10.1517/14740338.2016.1146676
  Low HZ and Witte T. Aspects of innate immunity in Sjogren's syndrome. Arthritis Res Ther 13:218 (2011) doi:10.1186/ar3318
  Javaid MA et al. Saliva as a diagnostic tool for oral and systemic diseases. J Oral Biol Craniofac Res 6:66-75 (2016) PMID:26937373 [marker]
  Baldini C et al. Proteomic analysis of saliva: a unique tool to distinguish primary Sjogren's syndrome from secondary Sjogren's syndrome and other sicca syndromes. Arthritis Res Ther 13:R194 (2011) PMID:22117835 [marker]
  Fife RS et al. Cevimeline for the treatment of xerostomia in patients with Sjogren syndrome: a randomized trial. Arch Intern Med 162:1293-300 (2002) PMID:12038948 [drug]
  Vitali C et al. Treating Sjogren's Syndrome: Insights for the Clinician. Ther Adv Musculoskelet Dis 2:155-66 (2010) PMID:22870445 [drug]
